Caption: Plausible reaction network.
Paper: Reaction Pathway and Selectivity Control of Tetraethyl Thiuram Disulfide Synthesis with NaHCO3 as a pH Regulator. JiaYu Hu, et al. ACS Omega. 2020 Sep 22;5(37):23736-23742. PMC7513355, Figure 6
Pathway figure: Plausible reaction network
